Organism: Synechococcus sp. (strain WH7803)

Sub-pathway: L-glutamate 5-semialdehyde from L-glutamate
Step 2 of 2: Gamma-glutamyl phosphate reductase, gene proA (SynWH7803_0764), UniProt A5GJS5, EC 1.2.1.41
  L-glutamate 5-semialdehyde + phosphate + NADP(+) = L-glutamyl 5-phosphate + NADPH + H(+) [RHEA:19541]
  Location: Cytoplasm
  Evidence for the pathway: by sequence model

Pathway: L-proline biosynthesis (amino-acid biosynthesis) in Synechococcus sp. (strain WH7803).
